A KEGG ortholog group

## Reactions catalysed
  H2O + alpha,alpha'-Trehalose 6-phosphate <=> D-Glucose + D-Glucose 6-phosphate (R00837)
  H2O + Maltose 6'-phosphate <=> D-Glucose + D-Glucose 6-phosphate (R00838)
  H2O + Trehalose 6-phosphate <=> D-Glucose + D-Glucose 6-phosphate (R06113)

## Pathways
  Starch and sucrose metabolism (map00500)
  Metabolic pathways (map01100)

## Functional classification
  Enzymes > 3. Hydrolases > 3.2  Glycosylases > 3.2.1  Glycosidases, i.e. enzymes that hydrolyse O- and S-glycosyl compounds > 3.2.1.122  this ortholog

The ortholog described above: maltose-6'-phosphate glucosidase
KEGG ortholog K01232
Symbol: glvA
EC: 3.2.1.122

## Genes in model organisms
  Bacillus subtilis subsp. subtilis 168: malA

## Cross-references
  COG: COG1486
  GO: 0050081
  CAZy: GH4

## References
  Thompson J et al. Purification from Fusobacterium mortiferum ATCC 25557 of a 6-phosphoryl-O-alpha-D-glucopyranosyl:6-phosphoglucohydrolase that hydrolyzes maltose 6-phosphate and related phospho-alpha-D-glucosides. J Bacteriol 177:2505-12 (1995) PMID:7730284
